RHEA:77251: MMP alpha-(1->4)-mannosyltransferase

Enzyme classification: EC 2.4.1.393, MMP alpha-(1->4)-mannosyltransferase
Equation: [3-O-methyl-alpha-D-mannosyl-(1->4)](n)-3-O-methyl-D-mannose + GDP-alpha-D-mannose = alpha-D-mannosyl-(1->4)-[3-O-methyl-alpha-D-mannosyl-(1->4)](n)-3-O-methyl-D-mannose + GDP + H(+)
Left side:
- [3-O-methyl-alpha-D-mannosyl-(1->4)](n)-3-O-methyl-D-mannose: POLYMER:18869; formula C7H14O6(C7H12O5)n, charge (0)(0)n; polymer of CHEBI:196967
- GDP-alpha-D-mannose [GDP-α-D-mannose(2−)]: CHEBI:57527; formula C16H23N5O16P2, charge -2; SMILES Nc1nc2c(ncn2[C@@H]2O[C@H](COP(=O)([O-])OP(=O)([O-])O[C@H]3O[C@H](CO)[C@@H](O)[C@H](O)[C@@H]3O)[C@@H](O)[C@H]2O)c(=O)[nH]1
Right side:
- alpha-D-mannosyl-(1->4)-[3-O-methyl-alpha-D-mannosyl-(1->4)](n)-3-O-methyl-D-mannose: POLYMER:18868; formula C13H24O11(C7H12O5)n, charge (0)(0)n; polymer of CHEBI:196962
- GDP [GDP(3−)]: CHEBI:58189; formula C10H12N5O11P2, charge -3; SMILES Nc1nc2c(ncn2[C@@H]2O[C@H](COP(=O)([O-])OP(=O)([O-])[O-])[C@@H](O)[C@H]2O)c(=O)[nH]1
- H(+) [hydron]: CHEBI:15378; formula H, charge 1; SMILES [H+]
Status: approved, chemically balanced.

Enzymes curated in Swiss-Prot (1 proteins, 1 organisms):
- Mycolicibacterium hassiacum (strain DSM 44199 / CIP 105218 / JCM 12690 / 3849) (Mycobacterium hassiacum): manT, MMP alpha-(1->4)-mannosyltransferase (K5BE02; physiological direction left-to-right; experimental; PMID:36707645)

Literature: PMID:36707645
